Reaction: H(+) (MNXM1) [side 1] + ADP (MNXM40333) [side 1] + alpha-Kdo-(2->4)-alpha-Kdo-(2->6)-lipid A (E. coli) (MNXM730505) [side 2] + phosphate (MNXM9) [side 1] = ATP (MNXM3) [side 1] + alpha-Kdo-(2->4)-alpha-Kdo-(2->6)-lipid A (E. coli) (MNXM730505) [side 1] + H2O (WATER) [side 1]
Mass and charge balanced. Transport between compartments.
Compounds:
- H(+) (MNXM1; mnx:PROTON), H, charge 1, SMILES [H+]
- ADP (MNXM40333; chebi:456216), C10H12N5O10P2, charge -3, SMILES NC1=NC=NC2=C1N=CN2[C@@H]1O[C@H](COP(=O)([O-])OP(=O)([O-])[O-])[C@@H](O)[C@H]1O
- alpha-Kdo-(2->4)-alpha-Kdo-(2->6)-lipid A (E. coli) (MNXM730505; chebi:58540), C110H196N2O39P2, charge -6, SMILES CCCCCCCCCCCCCC(=O)O[C@H](CCCCCCCCCCC)CC(=O)O[C@@H]1[C@@H](NC(=O)C[C@@H](CCCCCCCCCCC)OC(=O)CCCCCCCCCCC)[C@H](OC[C@H]2O[C@H](OP(=O)([O-])[O-])[C@H](NC(=O)C[C@H](O)CCCCCCCCCCC)[C@@H](OC(=O)C[C@H](O)CCCCCCCCCCC)[C@@H]2O)O[C@H](CO[C@]2(C(=O)[O-])C[C@@H](O[C@]3(C(=O)[O-])C[C@@H](O)[C@@H](O)[C@@H]([C@H](O)CO)O3)[C@@H](O)[C@@H]([C@H](O)CO)O2)[C@H]1OP(=O)([O-])[O-]
- phosphate (MNXM9; chebi:43474), HO4P, charge -2, SMILES [H]OP(=O)([O-])[O-]
- ATP (MNXM3; chebi:30616), C10H12N5O13P3, charge -4, SMILES NC1=NC=NC2=C1N=CN2[C@@H]1O[C@H](COP(=O)([O-])OP(=O)([O-])OP(=O)([O-])[O-])[C@@H](O)[C@H]1O
- H2O (WATER; mnx:WATER), H2O, charge 0, SMILES [H]O[H]

The same reaction in each source database:
- BiGG: ADP C10H12N5O10P2 [cytosol] + H+ [cytosol] + Phosphate [cytosol] + KDO(2)-lipid (A) [periplasm] = ATP C10H12N5O13P3 [cytosol] + H2O H2O [cytosol] + KDO(2)-lipid (A) [cytosol]
- ModelSEED: H2O [inside] + ATP [inside] + kdo2-lipid a [inside] = ADP [inside] + Phosphate [inside] + H+ [inside] + kdo2-lipid a [outside]

Names: Lipid A transport via ABC system (periplasm); ATP phosphohydrolase (lipopolysaccharide-exporting); 3.6.3.39-RXN.cp.metaexp.KDO2-LIPID-A_KDO2-LIPID-A; lipid A transport via ABC system; lipopolysaccharide-transporting ATPase
EC numbers: 3.6.3.39 (Transferred entry: 7.5.2.5)
Source identifiers: BiGG LIPAabcpp, ModelSEED rxn08787
MetaNetX MNXR101082
